# HexR regulon

Organism: Idiomarina baltica OS145
Source: RegPrecise 3
Regulator type: Transcription factor
Regulation mode: repressor (activator)
Size: 7 genes in 2 operons
Method: comparative genomics reconstruction; positions are relative to the first gene's start codon

Regulated operons:
Operon zwf-pgl-edd-glk-eda
  Sites: ATGTAATTTAGTTACGA at -111 (score 5.1); ATGTAGTAAAGTTACAA at -48 (score 4.9)
  zwf (OS145_00580): Glucose-6-phosphate 1-dehydrogenase (EC 1.1.1.49)
  pgl (OS145_00575): 6-phosphogluconolactonase (EC 3.1.1.31), eukaryotic type
  edd (OS145_00570): Phosphogluconate dehydratase (EC 4.2.1.12)
  glk (OS145_00565): Glucokinase (EC 2.7.1.2)
  eda (OS145_00560): 2-dehydro-3-deoxyphosphogluconate aldolase (EC 4.1.2.14)
Operon hexR-gapA
  Sites: TTGTAACTTTACTACAT at -97 (score 4.9); TCGTAACTAAATTACAT at -34 (score 5.1)
  hexR (OS145_00585): Central carbohydrate metabolism transcription regulator HexR, RpiR family
  gapA (OS145_00590): NAD-dependent glyceraldehyde-3-phosphate dehydrogenase (EC 1.2.1.12)

Biological process: Central carbohydrate metabolism
Effector: 2-keto-3-deoxy-6-phosphogluconate
Regulator family: RpiR
Regulator locus tag: OS145_00585
Regulog: HexR - Alteromonadales
